A mathematical model

Component membrane
  values: V = -84.624 mV, R = 8314.5 gas constant units, T = 310 kelvin, F = 96845 faradays constant units, Cm = 0.01 uF per mm2
  dV_dt = (I_st - (i_Na + i_Ca_L + i_K + i_K1 + i_Kp + i_NaCa + i_p_Ca + i_Na_b + i_Ca_b + i_NaK + i_ns_Ca)) / Cm
  d(V)/dtime = dV_dt
  IStimC = I_st
Component fast_sodium_current
  values: g_Na = 0.16 mS per mm2
  i_Na = g_Na * m^3 * h * j * (V - E_Na)
  E_Na = R * T / F * ln(Nao / Nai)
Component fast_sodium_current_m_gate
  values: m = 0
  alpha_m = 0.32 * (V + 47.13) / (1 - exp((-0.1) * (V + 47.13)))
  beta_m = 0.08 * exp((-V) / 11)
  d(m)/dtime = alpha_m * (1 - m) - beta_m * m
Component fast_sodium_current_h_gate
  values: h = 1
  alpha_h = {0.135 * exp((80 + V) / (-6.8)) if V < -40; otherwise 0}
  beta_h = {3.56 * exp(0.079 * V) + 310000 * exp(0.35 * V) if V < -40; otherwise 1 / (0.13 * (1 + exp((V + 10.66) / (-11.1))))}
  d(h)/dtime = alpha_h * (1 - h) - beta_h * h
Component fast_sodium_current_j_gate
  values: j = 1
  alpha_j = {((-127140) * exp(0.2444 * V) - 3.474e-05 * exp((-0.04391) * V)) * (V + 37.78) / (1 + exp(0.311 * (V + 79.23))) if V < -40; otherwise 0}
  beta_j = {0.1212 * exp((-0.01052) * V) / (1 + exp((-0.1378) * (V + 40.14))) if V < -40; otherwise 0.3 * exp((-2.535e-07) * V) / (1 + exp((-0.1) * (V + 32)))}
  d(j)/dtime = alpha_j * (1 - j) - beta_j * j
Component L_type_Ca_channel
  values: gamma_Nai = 0.75, gamma_Nao = 0.75, gamma_Ki = 0.75, gamma_Ko = 0.75, P_Ca = 5.4e-06 mm per ms, P_Na = 6.75e-09 mm per ms, P_K = 1.93e-09 mm per ms, gamma_Cai = 1, gamma_Cao = 0.34
  i_CaCa = d * f * f_Ca * I_CaCa
  i_CaNa = d * f * f_Ca * I_CaNa
  i_CaK = d * f * f_Ca * I_CaK
  I_CaCa = P_Ca * 2^2 * V * F^2 / (R * T) * (gamma_Cai * Cai * exp(2 * V * F / (R * T)) - gamma_Cao * Cao) / (exp(2 * V * F / (R * T)) - 1)
  I_CaNa = P_Na * 1^2 * V * F^2 / (R * T) * (gamma_Nai * Nai * exp(1 * V * F / (R * T)) - gamma_Nao * Nao) / (exp(1 * V * F / (R * T)) - 1)
  I_CaK = P_K * 1^2 * V * F^2 / (R * T) * (gamma_Ki * Ki * exp(1 * V * F / (R * T)) - gamma_Ko * Ko) / (exp(1 * V * F / (R * T)) - 1)
  i_Ca_L = i_CaCa + i_CaK + i_CaNa
Component L_type_Ca_channel_d_gate
  values: d = 0
  alpha_d = d_infinity / tau_d
  d_infinity = 1 / (1 + exp(-(V + 10) / 6.24))
  tau_d = d_infinity * (1 - exp(-(V + 10) / 6.24)) / (0.035 * (V + 10))
  beta_d = (1 - d_infinity) / tau_d
  d(d)/dtime = alpha_d * (1 - d) - beta_d * d
Component L_type_Ca_channel_f_gate
  values: f = 1
  alpha_f = f_infinity / tau_f
  f_infinity = 1 / (1 + exp((V + 35.06) / 8.6)) + 0.6 / (1 + exp((50 - V) / 20))
  tau_f = 1 / (0.0197 * exp(-(0.0337 * (V + 10))^2) + 0.02)
  beta_f = (1 - f_infinity) / tau_f
  d(f)/dtime = alpha_f * (1 - f) - beta_f * f
Component L_type_Ca_channel_f_Ca_gate
  values: Km_Ca = 0.0006 mM
  f_Ca = 1 / (1 + (Cai / Km_Ca)^2)
Component time_dependent_potassium_current
  values: g_K_max = 0.00282 mS per mm2, PR_NaK = 0.01833
  g_K = g_K_max * sqrt(Ko / 5.4)
  E_K = R * T / F * ln((Ko + PR_NaK * Nao) / (Ki + PR_NaK * Nai))
  i_K = g_K * X^2 * Xi * (V - E_K)
Component time_dependent_potassium_current_X_gate
  values: X = 0
  alpha_X = 7.19e-05 * (V + 30) / (1 - exp((-0.148) * (V + 30)))
  beta_X = 0.000131 * (V + 30) / (-1 + exp(0.0687 * (V + 30)))
  d(X)/dtime = alpha_X * (1 - X) - beta_X * X
Component time_dependent_potassium_current_Xi_gate
  Xi = 1 / (1 + exp((V - 56.26) / 32.1))
Component time_independent_potassium_current
  values: g_K1_max = 0.0075 mS per mm2
  g_K1 = g_K1_max * sqrt(Ko / 5.4)
  E_K1 = R * T / F * ln(Ko / Ki)
  i_K1 = g_K1 * K1_infinity * (V - E_K1)
Component time_independent_potassium_current_K1_gate
  alpha_K1 = 1.02 / (1 + exp(0.2385 * (V - E_K1 - 59.215)))
  beta_K1 = (0.49124 * exp(0.08032 * (V + 5.476 - E_K1)) + exp(0.06175 * (V - (E_K1 + 594.31)))) / (1 + exp((-0.5143) * (V - E_K1 + 4.753)))
  K1_infinity = alpha_K1 / (alpha_K1 + beta_K1)
Component plateau_potassium_current
  values: g_Kp = 0.000183 mS per mm2
  E_Kp = E_K1
  Kp = 1 / (1 + exp((7.488 - V) / 5.98))
  i_Kp = g_Kp * Kp * (V - E_Kp)
Component sarcolemmal_calcium_pump
  values: K_mpCa = 0.0005 mM, I_pCa = 0.0115 uA per mm2
  i_p_Ca = I_pCa * Cai / (K_mpCa + Cai)
Component sodium_background_current
  values: g_Nab = 1.41e-05 mS per mm2
  E_NaN = E_Na
  i_Na_b = g_Nab * (V - E_NaN)
Component calcium_background_current
  values: g_Cab = 3.016e-05 mS per mm2
  E_CaN = R * T / (2 * F) * ln(Cao / Cai)
  i_Ca_b = g_Cab * (V - E_CaN)
Component sodium_potassium_pump
  values: I_NaK = 0.015 uA per mm2, K_mNai = 10 mM, K_mKo = 1.5 mM
  f_NaK = 1 / (1 + 0.1245 * exp((-0.1) * V * F / (R * T)) + 0.0365 * sigma * exp(-V * F / (R * T)))
  sigma = 1 / 7 * (exp(Nao / 67.3) - 1)
  i_NaK = I_NaK * f_NaK * 1 / (1 + (K_mNai / Nai)^1.5) * Ko / (Ko + K_mKo)
Component non_specific_calcium_activated_current
  values: P_ns_Ca = 1.75e-09 mm per ms, K_m_ns_Ca = 0.0012 mM
  EnsCa = R * T / F * ln((Ko + Nao) / (Ki + Nai))
  Vns = V - EnsCa
  i_ns_Na = I_ns_Na * 1 / (1 + (K_m_ns_Ca / Cai)^3)
  i_ns_K = I_ns_K * 1 / (1 + (K_m_ns_Ca / Cai)^3)
  i_ns_Ca = i_ns_Na + i_ns_K
  I_ns_Na = P_ns_Ca * 1^2 * Vns * F^2 / (R * T) * (gamma_Nai * Nai * exp(1 * Vns * F / (R * T)) - gamma_Nao * Nao) / (exp(1 * Vns * F / (R * T)) - 1)
  I_ns_K = P_ns_Ca * 1^2 * Vns * F^2 / (R * T) * (gamma_Ki * Ki * exp(1 * Vns * F / (R * T)) - gamma_Ko * Ko) / (exp(1 * Vns * F / (R * T)) - 1)
Component Na_Ca_exchanger
  values: K_NaCa = 20 uA per mm2, K_mNa = 87.5 mM, K_mCa = 1.38 mM, K_sat = 0.1, eta = 0.35
  i_NaCa = K_NaCa * 1 / (K_mNa^3 + Nao^3) * 1 / (K_mCa + Cao) * 1 / (1 + K_sat * exp((eta - 1) * V * F / (R * T))) * (exp(eta * V * F / (R * T)) * Nai^3 * Cao - exp((eta - 1) * V * F / (R * T)) * Nao^3 * Cai)
Component calcium_fluxes_in_the_SR
  values: G_rel_max = 60 per ms, tau_on = 2 ms, tau_off = 2 ms, tau_tr = 180 ms, K_mrel = 0.0008 mM, K_mup = 0.00092 mM, I_up = 0.005 mM per ms, Ca_NSR_max = 15 mM, delta_Ca_ith = 0.00018 mM
  i_rel = G_rel * (Ca_JSR - Cai)
  G_rel = G_rel_peak * (delta_Ca_i2 - delta_Ca_ith) / (K_mrel + delta_Ca_i2 - delta_Ca_ith) * (1 - exp(-t_CICR / tau_on)) * exp(-t_CICR / tau_off)
  G_rel_peak = {0 if delta_Ca_i2 < delta_Ca_ith; otherwise G_rel_max}
  i_up = I_up * Cai / (Cai + K_mup)
  i_leak = K_leak * Ca_NSR
  K_leak = I_up / Ca_NSR_max
  i_tr = (Ca_NSR - Ca_JSR) / tau_tr
Component ionic_concentrations
  values: Nai = 10 mM, Nao = 140 mM, Cai = 0.00012 mM, Cao = 1.8 mM, Ki = 145 mM, Ko = 5.4 mM, Ca_JSR = 1.8 mM, Ca_NSR = 1.8 mM, Am = 200 per mm, V_myo = 0.68, V_JSR = 0.0048, V_NSR = 0.0552
  d(Nai)/dtime = (-(i_Na + i_CaNa + i_Na_b + i_ns_Na + i_NaCa * 3 + i_NaK * 3)) * Am / (V_myo * F)
  d(Cai)/dtime = (-(i_CaCa + i_p_Ca + i_Ca_b - i_NaCa)) * Am / (2 * V_myo * F) + i_rel * V_JSR / V_myo + (i_leak - i_up) * V_NSR / V_myo
  d(Ki)/dtime = (-(i_CaK + i_K + i_K1 + i_Kp + i_ns_K + -i_NaK * 2)) * Am / (V_myo * F)
  d(Ca_JSR)/dtime = -(i_rel - i_tr * V_NSR / V_JSR)
  d(Ca_NSR)/dtime = -(i_leak + i_tr - i_up)

This is Luo-Rudy Mammalian Ventricular Model II (dynamic), 1994 (CellML model, repository y-d-yamashita/CellML-Compiler).

Publication: PMID 7514509

This is the original unchecked version of the model imported from the previous CellML model repository, 24-Jan-2006.
A subsequent pair of papers by Ching-hsing Luo and Yoram Rudy (1994a; 1994b) further developed the Luo-Rudy I 1991 model by addressing some of the issues which were not investigated in their original study. In particular, the LR-II model incorporates a more thorough description of the processes which regulate intracellular calcium ion concentration and the movement of calcium ions through the cell and to and from the sarcoplasmic reticulum (see the figure below).
Their mathematical model of the cardiac ventricular action potential is based upon experimental data from guinea pig ventricular cells, however it provides a framework for modelling other types of ventricular cells with appropriate modifications to account for interspecific heterogeneity.
The complete original paper reference is cited below:
A Dynamic Model of the Cardiac Ventricular Action Potential - Simulations of Ionic Currents and Concentration Changes, Ching-hsing Luo and Yoram Rudy, 1994, Circulation Research , 74, 1071-1097. PubMed ID: 7514509
The Luo-Rudy II ventricular model has become a classical study. Several more recent ventricular and atrial cell models have been published using the Luo-Rudy dynamic model as their foundation and building upon those equations. Since the model was published in 1994, it has been updated several times, incorporating new experimental data taken from papers written by other authors. These modifications have been taken into consideration in another CellML model (please refer to the Updated Luo-Rudy Mammalian Ventricular Model II).